# Epidermis, tissue not stated

Organism: Oryza sativa
Source: GreenCells
Tissue: tissue not stated

Published markers (2):
- LOC_Os02g56920: GL1-6; https://doi.org/10.1016/j.jgg.2021.06.021
- LOC_Os03g08360: FDH; https://doi.org/10.1016/j.jgg.2021.06.020
